Chlorodiphenyl (54% Chlorine)
Falco sparverius, Comparative Toxicogenomics Database, MeSH D020111

Effects on cell and tissue processes:
- [aroclor 1248 co-treated with Chlorodiphenyl (54% Chlorine) co-treated with aroclor 1260] affects bone growth, in Bone and Bones (PMID 12627642)
- [aroclor 1248 co-treated with Chlorodiphenyl (54% Chlorine) co-treated with aroclor 1260] affects developmental process, in Bone and Bones (PMID 12627642)
